MNXR186532: glutathione transferase

Reaction: H(+) + chloride + 4-(glutathion-S-yl)-fenclorim = glutathione + Fenclorim
Mass and charge balanced.
Compounds:
- H(+) (MNXM1; mnx:PROTON), H, charge 1, SMILES [H+]
- chloride (MNXM735978; chebi:17996), Cl, charge -1, SMILES [Cl-]
- 4-(glutathion-S-yl)-fenclorim (MNXM818990; metacycM:CPD-21192), C20H21ClN5O6S, charge -1, SMILES [NH3+][C@@H](CCC(=O)N[C@@H](CSC1=NC(C2=CC=CC=C2)=NC(Cl)=C1)C(=O)NCC(=O)[O-])C(=O)[O-]
- glutathione (MNXM490899; chebi:57925), C10H16N3O6S, charge -1, SMILES [NH3+][C@@H](CCC(=O)N[C@@H](CS)C(=O)NCC(=O)[O-])C(=O)[O-]
- Fenclorim (MNXM53201; chebi:81993), C10H6Cl2N2, charge 0, SMILES ClC1=CC(Cl)=NC(C2=CC=CC=C2)=N1
EC numbers: 2.5.1.18 (glutathione transferase)

The same reaction in each source database:
- MetaCyc RXN-19600: glutathione + fenclorim => 4-(glutathion-S-yl)-fenclorim + chloride + H+
- ModelSEED rxn45836: GSH + Fenclorim = H+ + Cl- + 4-(glutathion-S-yl)-fenclorim
